Automatic matches of the figure's words to Homo sapiens gene names (unchecked): FOXO1, EGFR, PTEN, TSC2, TSC1, PDK1, GYS1

Caption: PI3K converts PIP2to PIP3, leading to the activation of Akt. Akt inhibits FOXO1, which when active, increases expression of various RTKs including EGFR, IR, and HER3. Akt also activates mTORC1 via inhibition of TSC1/2, leading to stimulation of protein synthesis via activation of S6K and inhibition of 4E-BP1. Inhibition of GSK-3 by Akt results in increased expression of cyclin D and c-Myc and decreased glycogen synthesis.
Paper: Alterations and Molecular Targeting of the GSK-3 Regulator, PI3K, in Head and Neck Cancer. Michelle Lee, et al. Biochim Biophys Acta Mol Cell Res. ;1867(6):118679-118679. PMC7671657, F1
Pathway figure: PI3K signaling pathway
